Text mining of the figure suggests these Homo sapiens genes: GAS5, PTEN, MTOR, CCND1, CDK2, EIF4E
Text mining of the figure suggests these Mus musculus genes: Gas5, Pten, Mtor, Ccnd1, Cdk2, Eif4e, Myc

Caption: Schematic representation of proliferating cell with activated PI3K/AKT/mTOR pathway. The ribosomal S6 protein is phosphorylated (+p) when the PI3K/AKT/mTOR pathway is activated, resulting in translation and degradation of GAS5 by the NMD pathway. Downregulation of GAS5 causes an increase in c-Myc protein, thereby facilitating cell cycle progression via inducing activation of cyclin-CDK complexes. PTEN, a tumor suppressor protein, blocks the PI3K/AKT/mTOR signaling pathway by dephosphorylating (−p) PIP3.
Paper: Tumor Suppressive Effects of GAS5 in Cancer Cells. Jesminder Kaur, et al. Noncoding RNA. 2022 Jun;8(3):39. PMC9228804, F3
Pathway figure: Tumor Suppressive Effects of GAS5 in Cancer Cells
